Organism: Methylorubrum extorquens (strain CM4 / NCIMB 13688) (Methylobacterium extorquens)

Sub-pathway: L-valine from pyruvate
Step 2 of 4: Ketol-acid reductoisomerase (NADP(+)), gene ilvC (Mchl_0329), UniProt B7KYZ3, EC 1.1.1.86
  (2R)-2,3-dihydroxy-3-methylbutanoate + NADP(+) = (2S)-2-acetolactate + NADPH + H(+) [RHEA:22068]
  (2R,3R)-2,3-dihydroxy-3-methylpentanoate + NADP(+) = (S)-2-ethyl-2-hydroxy-3-oxobutanoate + NADPH + H(+) [RHEA:13493]
  Cofactors: Mg(2+)
  Function: Involved in the biosynthesis of branched-chain amino acids (BCAA). Catalyzes an alkyl-migration followed by a ketol-acid reduction of (S)-2-acetolactate (S2AL) to yield (R)-2,3-dihydroxy-isovalerate. In the isomerase reaction, S2AL is rearranged via a Mg-dependent methyl migration to produce 3-hydroxy-3-methyl-2-ketobutyrate (HMKB). In the reductase reaction, this 2-ketoacid undergoes a metal-dependent reduction by NADPH to yield (R)-2,3-dihydroxy-isovalerate.
  Evidence for the pathway: by sequence model

Pathway: L-valine biosynthesis (amino-acid biosynthesis) in Methylorubrum extorquens (strain CM4 / NCIMB 13688) (Methylobacterium extorquens).
